MNXR115995: reaction in the MetaNetX namespace

Reaction: D-glucose (MNXM1364061) + NADP(+) (MNXM5) = H(+) (MNXM1) + 3-dehydro-D-glucose (MNXM36393) + NADPH (MNXM738702)
Mass and charge balanced.
Compounds:
- D-glucose (MNXM1364061; chebi:4167), C6H12O6, charge 0, SMILES OC[C@H]1OC(O)[C@H](O)[C@@H](O)[C@@H]1O
- NADP(+) (MNXM5; chebi:58349), C21H25N7O17P3, charge -3, SMILES NC(=O)C1=CC=C[N+]([C@@H]2O[C@H](COP(=O)([O-])OP(=O)([O-])OC[C@H]3O[C@@H](N4C=NC5=C4N=CN=C5N)[C@H](OP(=O)([O-])[O-])[C@@H]3O)[C@@H](O)[C@H]2O)=C1
- H(+) (MNXM1; mnx:PROTON), H, charge 1, SMILES [H+]
- 3-dehydro-D-glucose (MNXM36393; chebi:55402), C6H10O6, charge 0, SMILES O=C1[C@@H](O)C(O)O[C@H](CO)[C@H]1O
- NADPH (MNXM738702; chebi:57783), C21H26N7O17P3, charge -4, SMILES NC(=O)C1=CN([C@@H]2O[C@H](COP(=O)([O-])OP(=O)([O-])OC[C@H]3O[C@@H](N4C=NC5=C4N=CN=C5N)[C@H](OP(=O)([O-])[O-])[C@@H]3O)[C@@H](O)[C@H]2O)C=CC1
EC numbers: 1.1.1

The same reaction in each source database:
- MetaCyc KETOGLUCOSE-REDUCTASE-RXN: D-glucopyranose + NADP+ <= 3-dehydro-D-glucopyranose + NADPH + H+
- ModelSEED rxn48261: NADP + D-Glucose = NADPH + H+ + 3-dehydro-alpha-D-glucose
